Ergosterol biosynthetic pathway in C
Nanopore sequencing and hybrid assembly: unraveling the genomic landscape of dollar spot with enhanced annotation and drug resistance profiling. Xiaojing Shi, et al. Front Fungal Biol. 2025;6(NA). PMC12310695, F8

Ergosterol biosynthetic pathway in C. jacksonii. The pathway is divided into three modules: the mevalonate pathway (violet box), farnesyl pyrophosphate biosynthesis (blue box), and the late ergosterol pathway (peach-colored box). Key genomic variations in the resistant isolate HRI11, compared to the sensitive isolate HRS10, include a point mutation in Hmg1 and the presence of Erg12 paralogs. The enzymes involved in this pathway are as follows: Erg10, acetyl-CoA C-acetyltransferase; Erg13, HMG-CoA synthase; Hmg1, HMG-CoA reductase; Erg12, mevalonate kinase; Erg8, phosphomevalonate kinase; Idi1, isopentenyl diphosphate isomerase; Erg20, farnesyl pyrophosphate synthetase; Erg9, squalene synthase; Erg1, squalene epoxidase; Erg7, lanosterol synthase; Erg11 (Cyp51), lanosterol C-14 demethylase; Erg24, sterol C-14 reductase; Erg25, sterol C-4 methyloxidase; Erg26, sterol C-3 dehydrogenase (C4-decarboxylase); Erg27, sterol C-3 ketoreductase; Erg6, sterol C-24 methyltransferase; Erg2, sterol C-8 isomerase; Erg3, sterol C-5 desaturase; Erg5, sterol C-22 desaturase; Erg4, sterol C-24 reductase; and Erg28, ergosterol-associated protein. Created in https://BioRender.com

Candidate Homo sapiens genes, from OCR of the figure and alias matching: IDI1, ERG, ERG28
